Vmn1r10 (MGI:MGI:2148522)
Organism: Mus musculus
Type: Gene Ontology causal activity model

Annotated activities:
- Vmn1r10 acts causally upstream of or within sensory perception of chemical stimulus [author statement supported by traceable reference: PMID 11116090]
- Vmn1r10 has signaling receptor activity [sequence similarity: PMID 11116090]